MNXR142696: SA biomass 7 without ions

Reaction: 20000 ADP (MNXM40333) + 20000 phosphate (MNXM9) = BIOMASS + 4.01 GMP (MNXM1101285) + 0.01 (6R)-5,10-methylene-5,6,7,8-tetrahydrofolate (MNXM1102150) + 0.01 (6R)-10-formyltetrahydrofolate (MNXM1102376) + 2.2 CMP (MNXM1103302) + 0.01 (6S)-5,6,7,8-tetrahydrofolate (MNXM1103936) + 2.39 UMP (MNXM1104823) + 0.01 siroheme (MNXM1104857) + 6.6 L-alanine (MNXM1105732) + 1.22 N-acetyl-alpha-D-glucosamine 1-phosphate (MNXM1105798) + 0.38 N-acetyl-D-glucosamine (MNXM1105935) + 5.21 L-leucine (MNXM1106761) + 1.78 UDP-N-acetyl-alpha-D-muramate (MNXM1107410) + 0.01 Fe(II)-heme o (MNXM1107744) + 1.45 L-histidine (MNXM1107769) + 4.48 L-asparagine (MNXM1107821) + 2.12 L-proline (MNXM114) + 5.3 Glucosyl Phosphoglycerol (SA) (MNXM11696) + 0.01 putrescine (MNXM118) + 0.01 spermidine (MNXM124) + 0.23 D-Glucosamine 1-phosphate (MNXM1364051) + 0.01 FAD (MNXM1364149) + 5.45 L-lysine (MNXM1364268) + 4.48 L-aspartate (MNXM1364497) + 2.54 L-threonine (MNXM142) + 4.12 L-valine (MNXM199) + 0.73 dTMP (MNXM257) + 0.53 dCMP (MNXM266) + 3.51 glycine (MNXM29) + 0.01 Phosphatidylalanine SA2 (MNXM3692) + 0.01 Phosphatidylglycine SA2 (MNXM3695) + 0.01 Phosphatidylleucine SA2 (MNXM3696) + 0.15 Phosphatidyllysine SA2 (MNXM3697) + 8.72 L-glutamine (MNXM37) + 20000 ATP (MNXM3) + 0.76 dAMP (MNXM432) + 2.86 Minor teichoic acid (acetylgalactosamine glucose phosphate, n=30) (MNXM5305) + 0.01 NADP(+) (MNXM5) + 1.27 (2S,6S)-2,6-diaminopimelate (MNXM644) + 3.11 AMP (MNXM728294) + 4.06 L-isoleucine (MNXM728337) + 0.6 dGMP (MNXM736654) + 2.6 L-serine (MNXM737787) + 0.79 L-cysteine (MNXM738068) + 1.94 L-methionine (MNXM738804) + 3.88 L-arginine (MNXM739527) + 9.68 L-glutamate (MNXM741173) + 1.27 L-tryptophan (MNXM741553) + 3.33 L-phenylalanine (MNXM741664) + 2.3 L-tyrosine (MNXM76) + 0.01 NAD(+) (MNXM8) + 0.42 1,2-Daicylglycerol (Saureus) (MNXM91042) + 2.31 Phosphatidylglycerol (Saureus) (MNXM91683) + 2.51 Cardiolipin (Saureus) (MNXM92162) + 0.012068 Diglucosyl-diacylglycerol (SA) 2 (MNXM92278) + 0.89 Phosphatidylethanolamine (Saureus) (MNXM92561) + 0.01 SA Free Fatty Acids (MNXM92650) + 20000 H2O (WATER)
Not balanced or not checked.
Compounds:
- ADP (MNXM40333; chebi:456216), C10H12N5O10P2, charge -3, SMILES NC1=NC=NC2=C1N=CN2[C@@H]1O[C@H](COP(=O)([O-])OP(=O)([O-])[O-])[C@@H](O)[C@H]1O
- phosphate (MNXM9; chebi:43474), HO4P, charge -2, SMILES [H]OP(=O)([O-])[O-]
- BIOMASS (BIOMASS; mnx:BIOMASS)
- GMP (MNXM1101285; chebi:58115), C10H12N5O8P, charge -2, SMILES NC1=NC2=C(N=CN2[C@@H]2O[C@H](COP(=O)([O-])[O-])[C@@H](O)[C@H]2O)C(=O)N1
- (6R)-5,10-methylene-5,6,7,8-tetrahydrofolate (MNXM1102150; chebi:15636), C20H21N7O6, charge -2, SMILES NC1=NC2=C(C(=O)N1)N1CN(C3=CC=C(C(=O)N[C@@H](CCC(=O)[O-])C(=O)[O-])C=C3)C[C@H]1CN2
- (6R)-10-formyltetrahydrofolate (MNXM1102376; chebi:195366), C20H21N7O7, charge -2, SMILES NC1=NC2=C(N[C@@H](CN(C=O)C3=CC=C(C(=O)N[C@@H](CCC(=O)[O-])C(=O)[O-])C=C3)CN2)C(=O)N1
- CMP (MNXM1103302; chebi:60377), C9H12N3O8P, charge -2, SMILES NC1=NC(=O)N([C@@H]2O[C@H](COP(=O)([O-])[O-])[C@@H](O)[C@H]2O)C=C1
- (6S)-5,6,7,8-tetrahydrofolate (MNXM1103936; chebi:57453), C19H21N7O6, charge -2, SMILES NC1=NC2=C(N[C@@H](CNC3=CC=C(C(=O)N[C@@H](CCC(=O)[O-])C(=O)[O-])C=C3)CN2)C(=O)N1
- UMP (MNXM1104823; chebi:57865), C9H11N2O9P, charge -2, SMILES O=C1C=CN([C@@H]2O[C@H](COP(=O)([O-])[O-])[C@@H](O)[C@H]2O)C(=O)N1
- siroheme (MNXM1104857; chebi:60052), C42H36FeN4O16, charge -8, SMILES C[C@@]1(CC(=O)[O-])C2=CC3=[N+]4C(=CC5=C(CCC(=O)[O-])C(CC(=O)[O-])=C6C=C7[C@@H](CCC(=O)[O-])[C@](C)(CC(=O)[O-])C8=[N+]7[Fe-2]4(N2C(=C8)[C@H]1CCC(=O)[O-])N56)C(CCC(=O)[O-])=C3CC(=O)[O-]
- L-alanine (MNXM1105732; chebi:57972), C3H7NO2, charge 0, SMILES C[C@H]([NH3+])C(=O)[O-]
- N-acetyl-alpha-D-glucosamine 1-phosphate (MNXM1105798; chebi:57776), C8H14NO9P, charge -2, SMILES CC(=O)N[C@H]1[C@@H](OP(=O)([O-])[O-])O[C@H](CO)[C@@H](O)[C@@H]1O
- N-acetyl-D-glucosamine (MNXM1105935; chebi:506227), C8H15NO6, charge 0, SMILES CC(=O)N[C@H]1C(O)O[C@H](CO)[C@@H](O)[C@@H]1O
- L-leucine (MNXM1106761; chebi:57427), C6H13NO2, charge 0, SMILES CC(C)C[C@H]([NH3+])C(=O)[O-]
- UDP-N-acetyl-alpha-D-muramate (MNXM1107410; chebi:70757), C20H28N3O19P2, charge -3, SMILES CC(=O)N[C@H]1[C@@H](OP(=O)([O-])OP(=O)([O-])OC[C@H]2O[C@@H](N3C=CC(=O)NC3=O)[C@H](O)[C@@H]2O)O[C@H](CO)[C@@H](O)[C@@H]1O[C@H](C)C(=O)[O-]
- Fe(II)-heme o (MNXM1107744; chebi:60530), C49H56FeN4O5, charge -2, SMILES C=CC1=C(C)C2=[N+]3C1=CC1=C(C)C(CCC(=O)[O-])=C4C=C5C(CCC(=O)[O-])=C(C)C6=[N+]5[Fe-2]3(N3C(=C6)C(C)=C([C@@H](O)CC/C=C(\C)CC/C=C(\C)CCC=C(C)C)C3=C2)N14
- L-histidine (MNXM1107769; chebi:57595), C6H9N3O2, charge 0, SMILES [NH3+][C@@H](CC1=CNC=N1)C(=O)[O-]
- L-asparagine (MNXM1107821; chebi:58048), C4H8N2O3, charge 0, SMILES NC(=O)C[C@H]([NH3+])C(=O)[O-]
- L-proline (MNXM114; chebi:60039), C5H9NO2, charge 0, SMILES O=C([O-])[C@@H]1CCC[NH2+]1
- Glucosyl Phosphoglycerol (SA) (MNXM11696; biggM:glcp_SA)
- putrescine (MNXM118; chebi:326268), C4H14N2, charge 2, SMILES [NH3+]CCCC[NH3+]
- spermidine (MNXM124; chebi:57834), C7H22N3, charge 3, SMILES [NH3+]CCCC[NH2+]CCC[NH3+]
- D-Glucosamine 1-phosphate (MNXM1364051; biggM:gam1p), C6H14NO8P, charge 0, SMILES [NH3+]C1C(OP(=O)([O-])O)OC(CO)C(O)C1O
- FAD (MNXM1364149; chebi:57692), C27H33N9O15P2, charge 0, SMILES CC1=CC2=C(C=C1C)N(C[C@H](O)[C@H](O)[C@H](O)COP(=O)(O)OP(=O)(O)OC[C@H]1O[C@@H](N3C=NC4=C3N=CN=C4N)[C@H](O)[C@@H]1O)C1=NC(=O)NC(=O)C1=N2
- L-lysine (MNXM1364268; chebi:32551), C6H15N2O2, charge 1, SMILES [NH3+]CCCC[C@H]([NH3+])C(=O)[O-]
- L-aspartate (MNXM1364497; chebi:29991), C4H6NO4, charge -1, SMILES [NH3+][C@@H](CC(=O)[O-])C(=O)[O-]
- L-threonine (MNXM142; chebi:57926), C4H9NO3, charge 0, SMILES C[C@@H](O)[C@H]([NH3+])C(=O)[O-]
- L-valine (MNXM199; chebi:57762), C5H11NO2, charge 0, SMILES CC(C)[C@H]([NH3+])C(=O)[O-]
- dTMP (MNXM257; chebi:63528), C10H13N2O8P, charge -2, SMILES CC1=CN([C@H]2C[C@H](O)[C@@H](COP(=O)([O-])[O-])O2)C(=O)NC1=O
- dCMP (MNXM266; chebi:57566), C9H12N3O7P, charge -2, SMILES NC1=NC(=O)N([C@H]2C[C@H](O)[C@@H](COP(=O)([O-])[O-])O2)C=C1
- glycine (MNXM29; chebi:57305), C2H5NO2, charge 0, SMILES [NH3+]CC(=O)[O-]
- Phosphatidylalanine SA2 (MNXM3692; biggM:pala_SA2)
- Phosphatidylglycine SA2 (MNXM3695; biggM:pgly_SA2)
- Phosphatidylleucine SA2 (MNXM3696; biggM:pleu_SA2)
- Phosphatidyllysine SA2 (MNXM3697; biggM:plys_SA2)
- L-glutamine (MNXM37; chebi:58359), C5H10N2O3, charge 0, SMILES NC(=O)CC[C@H]([NH3+])C(=O)[O-]
- ATP (MNXM3; chebi:30616), C10H12N5O13P3, charge -4, SMILES NC1=NC=NC2=C1N=CN2[C@@H]1O[C@H](COP(=O)([O-])OP(=O)([O-])OP(=O)([O-])[O-])[C@@H](O)[C@H]1O
- dAMP (MNXM432; chebi:58245), C10H12N5O6P, charge -2, SMILES NC1=NC=NC2=C1N=CN2[C@H]1C[C@H](O)[C@@H](COP(=O)([O-])[O-])O1
- Minor teichoic acid (acetylgalactosamine glucose phosphate, n=30) (MNXM5305; biggM:tcam)
- NADP(+) (MNXM5; chebi:58349), C21H25N7O17P3, charge -3, SMILES NC(=O)C1=CC=C[N+]([C@@H]2O[C@H](COP(=O)([O-])OP(=O)([O-])OC[C@H]3O[C@@H](N4C=NC5=C4N=CN=C5N)[C@H](OP(=O)([O-])[O-])[C@@H]3O)[C@@H](O)[C@H]2O)=C1
- (2S,6S)-2,6-diaminopimelate (MNXM644; chebi:57609), C7H14N2O4, charge 0, SMILES [NH3+][C@@H](CCC[C@H]([NH3+])C(=O)[O-])C(=O)[O-]
- AMP (MNXM728294; chebi:456215), C10H12N5O7P, charge -2, SMILES NC1=NC=NC2=C1N=CN2[C@@H]1O[C@H](COP(=O)([O-])[O-])[C@@H](O)[C@H]1O
- L-isoleucine (MNXM728337; chebi:58045), C6H13NO2, charge 0, SMILES CC[C@H](C)[C@H]([NH3+])C(=O)[O-]
- dGMP (MNXM736654; chebi:57673), C10H12N5O7P, charge -2, SMILES NC1=NC2=C(N=CN2[C@H]2C[C@H](O)[C@@H](COP(=O)([O-])[O-])O2)C(=O)N1
- L-serine (MNXM737787; chebi:33384), C3H7NO3, charge 0, SMILES [NH3+][C@@H](CO)C(=O)[O-]
- L-cysteine (MNXM738068; chebi:35235), C3H7NO2S, charge 0, SMILES [NH3+][C@@H](CS)C(=O)[O-]
- L-methionine (MNXM738804; chebi:57844), C5H11NO2S, charge 0, SMILES CSCC[C@H]([NH3+])C(=O)[O-]
- L-arginine (MNXM739527; chebi:32682), C6H15N4O2, charge 1, SMILES NC(=[NH2+])NCCC[C@H]([NH3+])C(=O)[O-]
- L-glutamate (MNXM741173; chebi:29985), C5H8NO4, charge -1, SMILES [NH3+][C@@H](CCC(=O)[O-])C(=O)[O-]
- L-tryptophan (MNXM741553; chebi:57912), C11H12N2O2, charge 0, SMILES [NH3+][C@@H](CC1=CNC2=C1C=CC=C2)C(=O)[O-]
- L-phenylalanine (MNXM741664; chebi:58095), C9H11NO2, charge 0, SMILES [NH3+][C@@H](CC1=CC=CC=C1)C(=O)[O-]
- L-tyrosine (MNXM76; chebi:58315), C9H11NO3, charge 0, SMILES [NH3+][C@@H](CC1=CC=C(O)C=C1)C(=O)[O-]
- NAD(+) (MNXM8; chebi:57540), C21H26N7O14P2, charge -1, SMILES NC(=O)C1=CC=C[N+]([C@@H]2O[C@H](COP(=O)([O-])OP(=O)([O-])OC[C@H]3O[C@@H](N4C=NC5=C4N=CN=C5N)[C@H](O)[C@@H]3O)[C@@H](O)[C@H]2O)=C1
- 1,2-Daicylglycerol (Saureus) (MNXM91042; biggM:12dgr_SA)
- Phosphatidylglycerol (Saureus) (MNXM91683; biggM:pg_SA)
- Cardiolipin (Saureus) (MNXM92162; biggM:clpn_SA)
- Diglucosyl-diacylglycerol (SA) 2 (MNXM92278; biggM:dgdcg_SA2)
- Phosphatidylethanolamine (Saureus) (MNXM92561; biggM:pe_SA)
- SA Free Fatty Acids (MNXM92650; biggM:SA_FREE_FA)
- H2O (WATER; mnx:WATER), H2O, charge 0, SMILES [H]O[H]

The same reaction in each source database:
- BiGG BIOMASS_SA_7a (SA biomass 7 without ions): 20000 ADP C10H12N5O10P2 + 20000 H+ + 20000 Phosphate = BIOMASS + 0.01 10-Formyltetrahydrofolate + 1.27 LL-2,6-Diaminoheptanedioate + 0.38 N-Acetyl-D-glucosamine + 1.22 N-Acetyl-D-glucosamine 1-phosphate + 6.6 L-Alanine + 3.11 AMP C10H12N5O7P + 3.88 L-Arginine + 4.48 L-Asparagine + 4.48 L-Aspartate + 20000 ATP C10H12N5O13P3 + 2.2 CMP C9H12N3O8P + 0.79 L-Cysteine + 0.76 DAMP C10H12N5O6P + 0.53 DCMP C9H12N3O7P + 0.6 DGMP C10H12N5O7P + 0.73 DTMP C10H13N2O8P + 0.01 Flavin adenine dinucleotide oxidized + 0.23 D-Glucosamine 1-phosphate + 8.72 L-Glutamine + 9.68 L-Glutamate + 3.51 Glycine + 4.01 GMP C10H12N5O8P + 20000 H2O H2O + 0.01 Heme O C49H56FeN4O5 + 1.45 L-Histidine + 4.06 L-Isoleucine + 5.21 L-Leucine + 5.45 L-Lysine + 1.94 L-Methionine + 0.01 5,10-Methylenetetrahydrofolate + 0.01 Nicotinamide adenine dinucleotide + 0.01 Nicotinamide adenine dinucleotide phosphate + 3.33 L-Phenylalanine + 2.12 L-Proline + 0.01 Putrescine + 2.6 L-Serine + 0.01 Siroheme C42H36FeN4O16 + 0.01 Spermidine + 0.01 5,6,7,8-Tetrahydrofolate + 2.54 L-Threonine + 1.27 L-Tryptophan + 2.3 L-Tyrosine + 1.78 UDP-N-acetylmuramate + 2.39 UMP C9H11N2O9P + 4.12 L-Valine + 0.42 1,2-Daicylglycerol (Saureus) + 0.01 SA Free Fatty Acids + 2.51 Cardiolipin (Saureus) + 0.012068 Diglucosyl-diacylglycerol (SA) 2 + 5.3 Glucosyl Phosphoglycerol (SA) + 0.01 Phosphatidylalanine SA2 + 0.89 Phosphatidylethanolamine (Saureus) + 2.31 Phosphatidylglycerol (Saureus) + 0.01 Phosphatidylglycine SA2 + 0.01 Phosphatidylleucine SA2 + 0.15 Phosphatidyllysine SA2 + 2.86 Minor teichoic acid (acetylgalactosamine glucose phosphate, n=30)
